PreQ1 - Streptococcaceae
Streptococcaceae, RegPrecise 3

Biological process: Queuosine biosynthesis
Effector: Pre-queuosine1
Regulator family: RF00522
Regulator type: RNA regulatory element
Genomes: Streptococcus agalactiae 2603V/R (2 genes); Streptococcus dysgalactiae subsp. equisimilis GGS_124 (2 genes)

Regulated gene orthologs, most conserved first:
- iunH (preQ1-regulated inosine-uridine nucleoside hydrolase (EC 3.2.2.1)): 2 of 2 genomes (SAG0528, SDEG_0227)
- qrtT (Substrate-specific component STY3230 of queuosine-regulated ECF transporter): 2 of 2 genomes (SAG0527, SDEG_0226)
